OptFlux repository model iCyj826: Glyoxylate and dicarboxylate metabolism
Organism: an organism that the file does not name
15 reactions and 22 genes.
The model file names no subsystems; reactions are grouped by the subsystem or pathway that their identifiers have in BiGG, VMH, KEGG or MetaCyc, so a group may be only a fragment of its pathway.

reaction | equation | compartment | EC | gene rule | PMID
D-Ribulose 1,5-bisphosphate carboxy-lyase (dimerizing) | D-Ribulose 1,5-bisphosphate + O2 -> 2 H+ + 3-Phosphoglycerate + 2-Phosphoglycolate | carboxysome | 4.1.1.39 | (Cyan7822_2899) and (Cyan7822_2901) | -
10-Formyltetrahydrofolate amidohydrolase | H2O + 10-Formyltetrahydrofolate -> H+ + Formate + Tetrahydrofolate | cytosol | 3.5.1.10 | Cyan7822_4425 | -
Formate:NAD+ oxidoreductase | NAD + Formate -> NADH + CO2 | cytosol | 1.2.1.2 | Cyan7822_4236 | -
glycine synthase | NAD + Tetrahydrofolate + Glycine -> NH3 + NADH + CO2 + 5-10-Methylenetetrahydrofolate | cytosol | 2.1.2.10 | Cyan7822_1224 and Cyan7822_2085 and Cyan7822_1909 and (Cyan7822_3243 or Cyan7822_2665) | -
4-Hydroxy-2-oxoglutarate glyoxylate-lyase | 4-Hydroxy-2-oxoglutarate <-> Pyruvate + Glyoxalate | cytosol | 4.1.3.16 | Cyan7822_4299 | -
Isocitrate glyoxylate-lyase | Isocitrate <-> Succinate + Glyoxalate | cytosol | 4.1.3.1 | Cyan7822_2461 | -
glycolaldehyde:NAD+ oxidoreductase | H2O + NAD + Glycolaldehyde -> NADH + 2 H+ + Glycolate | cytosol | 1.2.1.21 | Cyan7822_5005 | -
(S)-2-Hydroxy-acid:oxygen 2-oxidoreductase | O2 + Glycolate -> H2O2 + Glyoxalate | cytosol | 1.1.3.15 | Cyan7822_1442 and Cyan7822_1441 and Cyan7822_2482 | -
Glycolate:NAD+ oxidoreductase | NAD + Glycolate -> NADH + H+ + Glyoxalate | cytosol | 1.1.3.15 | Cyan7822_1442 and Cyan7822_1441 and Cyan7822_2482 | -
2-Phosphoglycolate phosphohydrolase | H2O + 2-Phosphoglycolate -> H+ + Phosphate + Glycolate | cytosol | 3.1.3.18 | Cyan7822_4498 | -
(R)-Glycerate:NAD+ oxidoreductase | NADH + H+ + Tartronate semialdehyde -> NAD + Glycerate | cytosol | 1.1.1.60 | Cyan7822_3289 or Cyan7822_1254 | -
(R)-Glycerate:NADP+ oxidoreductase | H+ + NADPH + Tartronate semialdehyde -> NADP + Glycerate | cytosol | 1.1.1.60 | Cyan7822_3289 or Cyan7822_1254 | -
L-Glutamate:ferredoxin oxidoreductase (transaminating) | 2-Oxoglutarate + 2 H+ + L-Glutamine + 2 Reduced ferredoxin -> 2 L-Glutamate + 2 Oxidized ferredoxin | cytosol | 1.4.7.1 | Cyan7822_4149 | -
hydrogen-peroxide:hydrogen-peroxide oxidoreductase | 2 H2O2 -> 2 H2O + O2 | cytosol | 1.11.1.6 | (Cyan7822_1671) and (Cyan7822_4289) | -
(R)-3-Hydroxybutanoyl-CoA:NADP+ oxidoreductase | NADP + (R)-3-Hydroxybutanoyl-CoA <-> H+ + NADPH + Acetoacetyl-CoA | cytosol | 1.1.1.36 | Cyan7822_1327 | -

Genes: Cyan7822_2899, Cyan7822_2901, Cyan7822_4236, Cyan7822_4425, Cyan7822_4299, Cyan7822_1442, Cyan7822_1441, Cyan7822_2482, Cyan7822_5005, Cyan7822_4498, Cyan7822_3289, Cyan7822_1254, Cyan7822_1224, Cyan7822_2085, Cyan7822_1909, Cyan7822_3243, Cyan7822_2665, Cyan7822_4149, Cyan7822_1671, Cyan7822_4289, Cyan7822_1327, Cyan7822_2461